PTHLH: pathway-derived functional interactions
Reactome functional interaction network. Organism: Homo sapiens.

PTHLH is acted on by [catalysis, same complex, shared input] GNAS, GNB1, GNG2.
PTHLH is acted on by [catalysis, shared input] ADORA2B.
PTHLH is acted on by [expression control] BCL11A, CTCF, ETS1, ETS2, NFKB1, PPARG, RARA, RARB, RARG, SMAD3, SMAD4, SP1, STAT3, SUZ12.
PTHLH is functionally linked, without direction, to [same complex, shared input] PTH1R, PTH2R.